Curated chemical-gene interactions, Comparative Toxicogenomics Database
Organism: Homo sapiens

Interactions in context:
- the compound promotes the reaction [Dexamethasone results in increased activity of CASP3 protein] (PMID 15574755)
- the compound promotes the reaction [Dexamethasone results in increased activity of CASP9 protein] (PMID 15574755)

Effects on cell and tissue processes:
- the compound promotes the reaction [Dexamethasone results in increased apoptotic process], in Plasma Cells, Cell Line, Tumor (PMID 15574755)

Compound: isocoumarin NM-3 (MeSH C453300)
